Type: protein
Organism: Homo sapiens

Curated causal relations that act on it:
1. APC-c (complex: CDC27, CDC16, CDC26, ANAPC13, ANAPC1, ANAPC11, CDC23, ANAPC7, ANAPC5, ANAPC4, ANAPC2, ANAPC10) up-regulates the activity of [this protein] by binding.
  Evidence (PMID 10995389; Homo sapiens, HeLa cell): Furthermore, APC, in association with CDH1, ubiquitinates [this protein] in vitro, and both APC and CDH1 are required and limiting for [this protein] proteolysis in vivo.
2. CDK2 (Cyclin-dependent kinase 2) up-regulates [this protein] by phosphorylation at Ser106 (DNQLTIKsPSKRELA); acting in CyclinA2/CDK2.
  Evidence (PMID 10339564; Homo sapiens): Based on these results, we propose that phosphorylation of hscdc6 by cdks regulates dna replication of at least two steps: first, by promoting initiation of dna replication and, second, through nuclear exclusion preventing dna rereplication. hscdc6 is an excellent substrate for cdk2 in vitro and is phosphorylated in vivo at three sites (ser-54, ser-74, and ser-106)
3. CyclinA2/CDK2 (complex: CCNA2, CDK2) up-regulates [this protein] by phosphorylation at Ser106 (DNQLTIKsPSKRELA).
  Evidence (PMID 10339564; Homo sapiens): Based on these results, we propose that phosphorylation of hscdc6 by cdks regulates dna replication of at least two steps: first, by promoting initiation of dna replication and, second, through nuclear exclusion preventing dna rereplication. hscdc6 is an excellent substrate for cdk2 in vitro and is phosphorylated in vivo at three sites (ser-54, ser-74, and ser-106)
4. PLK1 (Serine/threonine-protein kinase PLK1) up-regulates [this protein] by phosphorylation at Thr37 (SDAKLEPtNVQTVTC).
  Evidence (PMID 21041660; Homo sapiens): Binding between [this protein] and plk1 occurs through the polo-box domain of plk1, and [this protein] is phosphorylated by plk1 on t37. These results suggest that plk1-mediated phosphorylation of [this protein] promotes the interaction of [this protein] and cdk1, leading to the attenuation of cdk1 activity, release of separase, and subsequent anaphase progression.
5. YAP/TAZ (protein family) increases the expression of [this protein] by transcriptional regulation (indirect).
  Evidence (PMID 30224758): By gene expression, exogenous YAP turns on its targets, but not in cells treated with JQ1 or depleted of BET-proteins (Fig. 3b and Supplementary Fig. 3e), indicating that BRD4 operates downstream of YAP/TAZ.
6. YAP1 (Transcriptional coactivator YAP1) increases the expression of [this protein] by transcriptional regulation (indirect).
  Evidence (PMID 30224758; MCF-10A cell): By gene expression, exogenous YAP turns on its targets, but not in cells treated with JQ1 or depleted of BET-proteins (Fig. 3b and Supplementary Fig. 3e), indicating that BRD4 operates downstream of YAP/TAZ.
7. SMARCB1 (SWI/SNF-related matrix-associated actin-dependent regulator of chromatin subfamily B member 1) down-regulates [this protein] (indirect).
  Evidence (PMID 12226744; Homo sapiens): We show that the ectopic expression of wild-type hsnf5/ini1, but not that of truncated versions, leads to a cell cycle arrest by inhibiting the entry into s phase of mrt cells. This g1 arrest is associated with down-regulation of a subset of e2f targets including cyclin a, e2f1 and [this protein].
8. CDK2 (Cyclin-dependent kinase 2) down-regulates the activity of [this protein] by phosphorylation at Ser74 (TPHLPPCsPPKQGKK), Ser54 (RVKALPLsPRKRLGD); acting in CyclinA2/CDK2.
  Evidence (PMID 9889196; Homo sapiens): Phosphorylation of mammalian [this protein] by cyclin a/cdk2 regulates its subcellular localization/based on our data we suggest that the phosphorylation of [this protein] by cyclin a/cdk2 is a negative regulatory event that could be implicated in preventing re-replication during s phase and g2.
  Evidence (PMID 10339564; Homo sapiens): Hscdc6 is an excellent substrate for cdk2 in vitro and is phosphorylated in vivo at three sites (ser-54, ser-74, and ser-106) An HsCdc6A1A2A3 mutant, which mimics unphosphorylated HsCdc6, is exclusively nuclear, and its expression inhibits initiation of DNA replication. An HsCdc6E1E2E3 mutant, which mimics phosphorylated HsCdc6, is exclusively cytoplasmic and is not associated with the chromatin/nuclear matrix fraction.
9. CyclinA2/CDK2 (complex: CCNA2, CDK2) down-regulates the activity of [this protein] by phosphorylation at Ser54 (RVKALPLsPRKRLGD), Ser74 (TPHLPPCsPPKQGKK).
  Evidence (PMID 9889196; Homo sapiens): Phosphorylation of mammalian [this protein] by cyclin a/cdk2 regulates its subcellular localization/based on our data we suggest that the phosphorylation of [this protein] by cyclin a/cdk2 is a negative regulatory event that could be implicated in preventing re-replication during s phase and g2.
  Evidence (PMID 10339564; Homo sapiens): Hscdc6 is an excellent substrate for cdk2 in vitro and is phosphorylated in vivo at three sites (ser-54, ser-74, and ser-106) An HsCdc6A1A2A3 mutant, which mimics unphosphorylated HsCdc6, is exclusively nuclear, and its expression inhibits initiation of DNA replication. An HsCdc6E1E2E3 mutant, which mimics phosphorylated HsCdc6, is exclusively cytoplasmic and is not associated with the chromatin/nuclear matrix fraction.

Regulated entity: CDC6
Identifier: Q99741
Protein name: DNA replication factor CDC6